microRNA: rno-miR-132-3p
Species: Homo sapiens
Database: miRTarBase
Content: experimentally tested microRNA to target interactions; genes are those of the organism named

Repressed targets with strong evidence (1):
- MECP2 (methyl-CpG binding protein 2): qRT-PCR, Western blot; PMID 23357732
